CD0683 regulon
Clostridium difficile 630, RegPrecise 3

Regulator family: LacI
Regulator locus tag: CD0683
Regulog: CD0683 - Clostridia-2
Regulator type: Transcription factor
Regulation mode: repressor
Size: 5 genes in 2 operons
Method: comparative genomics reconstruction; positions are relative to the first gene's start codon

Regulated operons:
- CD0680-CD0681-CD0682-CD0683. Site: TTATGCATACGTATTCTGAA at -37 (score 6.3). Genes: CD0680: Hypothetical protein; CD0681: Predicted transporter, MFS superfamily; CD0682: Putative sugar-sodium symporter; CD0683: Predicted transcriptional regulator, LacI family.
- CD0679. Site: AAATGCATATGTATTCATAA at -119 (score 6.1). Genes: CD0679: Hypothetical protein.
